C4a-C8y:*-O7x:C2c+O4a-C8y+O6a; O1a-O7x:*-C8y:C2c-C8y
KEGG reaction class RC00260 (atom-type changes at the reaction centre, the different atoms and the matched atoms)

Substrate-product pairs:
* 5-(L-Alanin-3-yl)-2-hydroxy-cis,cis-muconate 6-semialdehyde / Stizolobinate

Reactions:
* Stizolobinate + NADH + H+ <=> 5-(L-Alanin-3-yl)-2-hydroxy-cis,cis-muconate 6-semialdehyde + NAD+ (R04600)
* Stizolobinate + NADPH + H+ <=> 5-(L-Alanin-3-yl)-2-hydroxy-cis,cis-muconate 6-semialdehyde + NADP+ (R04601)

Pathways:
* Tyrosine metabolism (rn00350)
